# IFNAR2-IFNA2 complex

Organism: Homo sapiens
Source: CORUM
Cell line: HEK293 cells
Purification: x-ray crystallography
Reference: PMID 21854986

Type I Interferons (IFNs) are important cytokines for innate immunity against viruses and cancer.

Subunits (2):
- IFNA2 (interferon alpha 2): Interferon alpha-2
- IFNAR2 (interferon alpha and beta receptor subunit 2): Interferon alpha/beta receptor 2

Synonyms: Type I IFN complex
Functions: cytokine activity; cytokine receptor binding; type I interferon receptor binding
